Activation of PKC Through G Protein-Coupled Receptor (SMP0000749, PW000726)

Organism: Homo sapiens
Category: Metabolite Pathway / Signaling

Reactions
1. Transport: Calcium [Endoplasmic Reticulum] => Calcium [Cytoplasm]; transporter: Inositol 1,4,5-trisphosphate receptor type 1 (ITPR1)
2. Guanine nucleotide-binding protein G(q) (Homo sapiens)_Guanosine diphosphate (GNAQ) + Guanosine triphosphate => Guanosine diphosphate + Guanine nucleotide-binding protein G(q) (Homo sapiens)_Guanosine triphosphate (GNAQ)
3. PIP2(20:4(5Z,8Z,11Z,14Z)/18:0) => Inositol 1,4,5-trisphosphate + DG(18:0/20:4(5Z,8Z,11Z,14Z)/0:0)

Regulation
G protein-coupled receptor activates (+) [Guanine nucleotide-binding protein G(q):Guanosine diphosphate]
[Guanine nucleotide-binding protein G(q):Guanosine triphosphate] activates (+) Phospholipase C, beta 1
DG(18:0/20:4(5Z,8Z,11Z,14Z)/0:0) activates (+) Protein kinase C
Inositol 1,4,5-trisphosphate activates (+) Inositol 1,4,5-trisphosphate receptor
Calcium activates (+) Protein kinase C

Proteins
Inositol 1,4,5-trisphosphate receptor type 1 (ITPR1, Q14643); G protein-coupled receptor; Protein kinase C alpha type (PRKCA, P17252); Guanine nucleotide-binding protein G(q) subunit alpha (GNAQ, P50148); 1-phosphatidylinositol 4,5-bisphosphate phosphodiesterase beta-1 (PLCB1, Q9NQ66)

Metabolites
Calcium; DG(18:0/20:4(5Z,8Z,11Z,14Z)/0:0); Guanosine diphosphate; Guanosine triphosphate; Inositol 1,4,5-trisphosphate; PIP2(20:4(5Z,8Z,11Z,14Z)/18:0)

Description
G protein-coupled receptors sense stimuli outside the cell and transmit signals across the plasma membrane. Activation of protein kinase C (PKC) is one of the common signaling pathways. When a class of GPCRs are activated by a ligand, they activate Gq protein to bind GTP instead of GDP. After the Gq becomes active, it activates phospholipase C (PLC) to cleave the membrane lipid phosphatidylinositol 4,5-bisphosphate (PIP2) into inositol 1,4,5-trisphosphate (IP3) and diacyl glycerol (DAG). IP3 can bind Ins3P receptor to open calcium channel by diffusion from cytoplasm to ER. Activated calcium channel will release the calcium from ER into cytoplasm. Calcium can activate the kinase activity of PKC.

References
PMID 9442012, PMID 9121367, PMID 19078957, PMID 22307269, PMID 8825633, PMID 11118617, PMID 10760467, PMID 9628581, PMID 7945203, PMID 7852357, PMID 7500840, PMID 2336401, PMID 19054851, PMID 16625196